Nucleoside diphosphate-linked moiety X motif 19, mitochondrial (gene NUDT19, UniProt A8MXV4, HMDBP08780, locus 19q13.11); also called Nudix motif 19

Organism: Homo sapiens
EC: 3.6.1.-, 3.6.1.77
Location: Mitochondrion; Peroxisome
General function: Involved in hydrolase activity
Specific function: Coenzyme A diphosphatase that mediates the hydrolysis of a wide range of CoA esters, including choloyl-CoA and branched- chain fatty-acyl-CoA esters. At low substrate concentrations medium and long-chain fatty-acyl-CoA esters are the primary substrates
Domains: NUDIX (PF00293)

Associated metabolites
Magnesium; Manganese; Palmityl-CoA; Heptadecanoyl CoA; Stearoyl-CoA; Eicosanoyl-CoA

Gene Ontology
Function: hydrolase activity; catalytic activity

References
PMID 15057824